Organism: Halomonas elongata (strain ATCC 33173 / DSM 2581 / NBRC 15536 / NCIMB 2198 / 1H9)

Sub-pathway: D-glyceraldehyde 3-phosphate and glycerone phosphate from D-glucose
Step 3 of 4: Pyrophosphate--fructose 6-phosphate 1-phosphotransferase, gene pfp (HELO_2186), UniProt E1VB09, EC 2.7.1.90
  beta-D-fructose 6-phosphate + diphosphate = beta-D-fructose 1,6-bisphosphate + phosphate + H(+) [RHEA:13613] PMID:28081159
  Cofactors: Mg(2+)
  Regulation: Non-allosteric.
  Location: Cytoplasm
  Evidence for the pathway: by sequence model

Pathway: glycolysis (carbohydrate degradation) in Halomonas elongata (strain ATCC 33173 / DSM 2581 / NBRC 15536 / NCIMB 2198 / 1H9).
